Curated chemical-gene interactions, Comparative Toxicogenomics Database
Organism: Mus musculus

The compound results in increased expression of mRNA:
- Abcd3, Acadl, Acadm, Aco2, Acot1, Acot2, Acot3, Acot4, Acsl1, Aig1, Anxa2, Aspm, Birc5, Bub1b, Cd36, Cdc20, Cdca3, Cdca8, Cdk1, Cenpf, Cenpm, Cpt2, Crat, Decr1, Decr2, Dlgap5, Dtl, Ech1, Eci1, Ehhadh, Fabp1, Fads2, Foxm1, Hadha, Hadhb, Hmgcs2, Hsdl1, Kif11, Kif20a, Lpl, Mcm10, Me1, Nusap1, Pbk, Pclaf, Pex11a, Plk1, Pltp, Prc1, Pttg1, Pvr, Rad51, Rrm2, Scd1, Scp2, Slc25a20, Spp1, Timp1, Tnfrsf12a, Top2a, Ucp2, Vnn1 (PMID 40216583)
- Acox1, Cpt1b, Fabp4, Ucp3 (PMID 21324916)
- Cyp4a10 (PMID 34081128)
- Ppara (PMID 20516370)

The compound results in decreased expression of mRNA:
- Apoa1, Apoa5, Apoc3, Tk1 (PMID 40216583)

The compound results in decreased activity of protein:
- Ephx2 (PMID 15798002)

The compound results in increased expression of protein:
- Myc (PMID 34081128)

Interactions in context:
- PPARA gene mutant form inhibits the reaction [the compound results in increased expression of ABCD3 mRNA] (PMID 40216583)
- PPARA gene mutant form inhibits the reaction [the compound results in increased expression of ACADL mRNA] (PMID 40216583)
- PPARA gene mutant form inhibits the reaction [the compound results in increased expression of ACADM mRNA] (PMID 40216583)
- PPARA gene mutant form inhibits the reaction [the compound results in increased expression of ACO2 mRNA] (PMID 40216583)
- PPARA gene mutant form inhibits the reaction [the compound results in increased expression of ACOT1 mRNA] (PMID 40216583)
- PPARA gene mutant form inhibits the reaction [the compound results in increased expression of ACOT2 mRNA] (PMID 40216583)
- PPARA gene mutant form inhibits the reaction [the compound results in increased expression of ACOT3 mRNA] (PMID 40216583)
- PPARA gene mutant form inhibits the reaction [the compound results in increased expression of ACOT4 mRNA] (PMID 40216583)
- GW 6471 inhibits the reaction [the compound results in increased expression of ACOX1 mRNA] (PMID 21324916)
- PPARA gene mutant form inhibits the reaction [the compound results in increased expression of ACOX1 mRNA] (PMID 34081128, 40216583)
- PPARA protein promotes the reaction [the compound results in increased expression of ACOX1 mRNA] (PMID 21324916)
- PPARA gene mutant form inhibits the reaction [the compound results in increased expression of ACSL1 mRNA] (PMID 40216583)
- GW 6471 inhibits the reaction [[the compound co-treated with PPARA protein] results in increased expression of ADIPOQ mRNA] (PMID 21324916)
- PPARA gene mutant form inhibits the reaction [the compound results in increased expression of AIG1 mRNA] (PMID 40216583)
- PPARA gene mutant form inhibits the reaction [the compound results in increased expression of ANXA2 mRNA] (PMID 40216583)
- PPARA gene mutant form inhibits the reaction [the compound results in decreased expression of APOA1 mRNA] (PMID 40216583)
- PPARA gene mutant form inhibits the reaction [the compound results in decreased expression of APOA5 mRNA] (PMID 40216583)
- PPARA gene mutant form inhibits the reaction [the compound results in decreased expression of APOC3 mRNA] (PMID 40216583)
- PPARA gene mutant form inhibits the reaction [the compound results in increased expression of ASPM mRNA] (PMID 40216583)
- PPARA gene mutant form inhibits the reaction [the compound results in increased expression of BIRC5 mRNA] (PMID 40216583)
- PPARA gene mutant form inhibits the reaction [the compound results in increased expression of BUB1B mRNA] (PMID 40216583)
- PPARA gene mutant form inhibits the reaction [the compound results in increased expression of CD36 mRNA] (PMID 40216583)
- PPARA gene mutant form inhibits the reaction [the compound results in increased expression of CDC20 mRNA] (PMID 40216583)
- PPARA gene mutant form inhibits the reaction [the compound results in increased expression of CDCA3 mRNA] (PMID 40216583)
- PPARA gene mutant form inhibits the reaction [the compound results in increased expression of CDCA8 mRNA] (PMID 40216583)
- PPARA gene mutant form inhibits the reaction [the compound results in increased expression of CDK1 mRNA] (PMID 40216583)
- PPARA gene mutant form inhibits the reaction [the compound results in increased expression of CENPF mRNA] (PMID 40216583)
- PPARA gene mutant form inhibits the reaction [the compound results in increased expression of CENPM mRNA] (PMID 40216583)
- GW 6471 inhibits the reaction [the compound results in increased expression of CPT1B mRNA] (PMID 21324916)
- the compound promotes the reaction [PPARA protein binds to CPT1B promoter] (PMID 21324916)
- PPARA gene mutant form inhibits the reaction [the compound results in increased expression of CPT1B mRNA] (PMID 40216583)
- PPARA protein promotes the reaction [the compound results in increased expression of CPT1B mRNA] (PMID 21324916)
- PPARA gene mutant form inhibits the reaction [the compound results in increased expression of CPT2 mRNA] (PMID 40216583)
- PPARA gene mutant form inhibits the reaction [the compound results in increased expression of CRAT mRNA] (PMID 40216583)
- PPARA gene mutant form inhibits the reaction [the compound results in increased expression of CYP4A10 mRNA] (PMID 34081128)
- PPARA gene mutant form inhibits the reaction [the compound results in increased expression of DECR1 mRNA] (PMID 40216583)
- PPARA gene mutant form inhibits the reaction [the compound results in increased expression of DECR2 mRNA] (PMID 40216583)
- PPARA gene mutant form inhibits the reaction [the compound results in increased expression of DLGAP5 mRNA] (PMID 40216583)
- PPARA gene mutant form inhibits the reaction [the compound results in increased expression of DTL mRNA] (PMID 40216583)
- PPARA gene mutant form inhibits the reaction [the compound results in increased expression of ECH1 mRNA] (PMID 40216583)
- PPARA gene mutant form inhibits the reaction [the compound results in increased expression of ECI1 mRNA] (PMID 40216583)
- PPARA gene mutant form inhibits the reaction [the compound results in increased expression of EHHADH mRNA] (PMID 40216583)
- PPARA gene mutant form inhibits the reaction [the compound results in increased expression of FABP1 mRNA] (PMID 40216583)
- GW 6471 inhibits the reaction [PPARA protein promotes the reaction [the compound results in increased expression of FABP4 mRNA]] (PMID 21324916)
- the compound promotes the reaction [PPARA protein binds to FABP4 promoter] (PMID 21324916)
- PPARA gene mutant form inhibits the reaction [the compound results in increased expression of FABP4 mRNA] (PMID 40216583)
- PPARA protein promotes the reaction [the compound results in increased expression of FABP4 mRNA] (PMID 21324916)
- PPARA gene mutant form inhibits the reaction [the compound results in increased expression of FADS2 mRNA] (PMID 40216583)
- PPARA gene mutant form inhibits the reaction [the compound results in increased expression of FOXM1 mRNA] (PMID 40216583)
- PPARA gene mutant form inhibits the reaction [the compound results in increased expression of HADHA mRNA] (PMID 40216583)
- PPARA gene mutant form inhibits the reaction [the compound results in increased expression of HADHB mRNA] (PMID 40216583)
- PPARA gene mutant form inhibits the reaction [the compound results in increased expression of HMGCS2 mRNA] (PMID 40216583)
- PPARA gene mutant form inhibits the reaction [the compound results in increased expression of HSDL1 mRNA] (PMID 40216583)
- PPARA protein promotes the reaction [the compound promotes the reaction [INS protein results in increased uptake of Deoxyglucose]] (PMID 21324916)
- PPARA gene mutant form inhibits the reaction [the compound results in increased expression of KIF11 mRNA] (PMID 40216583)
- PPARA gene mutant form inhibits the reaction [the compound results in increased expression of KIF20A mRNA] (PMID 40216583)
- PPARA gene mutant form inhibits the reaction [the compound results in increased expression of LPL mRNA] (PMID 40216583)
- PPARA gene mutant form inhibits the reaction [the compound results in increased expression of MCM10 mRNA] (PMID 40216583)
- PPARA gene mutant form inhibits the reaction [the compound results in increased expression of ME1 mRNA] (PMID 40216583)
- PPARA gene mutant form inhibits the reaction [the compound results in increased expression of MYC protein] (PMID 34081128)
- the compound inhibits the reaction [Lipopolysaccharides results in increased expression of NOS2 mRNA] (PMID 17891158)
- the compound inhibits the reaction [Lipopolysaccharides results in increased expression of NOS2 protein] (PMID 17891158)
- lactacystin inhibits the reaction [the compound inhibits the reaction [Lipopolysaccharides results in increased expression of NOS2 protein]] (PMID 17891158)
- PPARA gene mutant form inhibits the reaction [the compound results in increased expression of NUSAP1 mRNA] (PMID 40216583)
- PPARA gene mutant form inhibits the reaction [the compound results in increased expression of PBK mRNA] (PMID 40216583)
- PPARA gene mutant form inhibits the reaction [the compound results in increased expression of PCLAF mRNA] (PMID 40216583)
- PPARA gene mutant form inhibits the reaction [the compound results in increased expression of PEX11A mRNA] (PMID 40216583)
- PPARA gene mutant form inhibits the reaction [the compound results in increased expression of PLK1 mRNA] (PMID 40216583)
- PPARA gene mutant form inhibits the reaction [the compound results in increased expression of PLTP mRNA] (PMID 40216583)
- GW 6471 inhibits the reaction [[the compound co-treated with PPARA protein] results in increased expression of PPARA mRNA] (PMID 21324916, 21324916)
- the compound binds to and results in increased activity of PPARA protein (PMID 17891158, 19017711)
- [the compound binds to and results in increased activity of PPARA protein] affects the reaction [Glucose affects the abundance of Calcium] (PMID 19017711)
- [the compound binds to and results in increased activity of PPARA protein] inhibits the reaction [Lipopolysaccharides results in increased abundance of Nitrites] (PMID 17891158)
- [the compound co-treated with PPARA protein] results in increased expression of PPARA mRNA (PMID 21324916, 21324916)
- PPARA gene mutant form inhibits the reaction [the compound results in decreased expression of TK1 mRNA] (PMID 40216583)
- PPARA gene mutant form inhibits the reaction [the compound results in increased expression of PRC1 mRNA] (PMID 40216583)
- PPARA gene mutant form inhibits the reaction [the compound results in increased expression of PTTG1 mRNA] (PMID 40216583)
- PPARA gene mutant form inhibits the reaction [the compound results in increased expression of PVR mRNA] (PMID 40216583)
- PPARA gene mutant form inhibits the reaction [the compound results in increased expression of RAD51 mRNA] (PMID 40216583)
- PPARA gene mutant form inhibits the reaction [the compound results in increased expression of RRM2 mRNA] (PMID 40216583)
- PPARA gene mutant form inhibits the reaction [the compound results in increased expression of SCD1 mRNA] (PMID 40216583)
- PPARA gene mutant form inhibits the reaction [the compound results in increased expression of SCP2 mRNA] (PMID 40216583)
- PPARA gene mutant form inhibits the reaction [the compound results in increased expression of SLC25A20 mRNA] (PMID 40216583)
- PPARA gene mutant form inhibits the reaction [the compound results in increased expression of SPP1 mRNA] (PMID 40216583)
- PPARA gene mutant form inhibits the reaction [the compound results in increased expression of TIMP1 mRNA] (PMID 40216583)
- PPARA gene mutant form inhibits the reaction [the compound results in increased expression of TNFRSF12A mRNA] (PMID 40216583)
- PPARA gene mutant form inhibits the reaction [the compound results in increased expression of TOP2A mRNA] (PMID 40216583)
- PPARA gene mutant form inhibits the reaction [the compound results in increased expression of UCP2 mRNA] (PMID 40216583)
- PPARA gene mutant form inhibits the reaction [the compound results in increased expression of VNN1 mRNA] (PMID 40216583)
- PPARA gene mutant form results in decreased susceptibility to the compound (PMID 34081128)
- [PPARA protein co-treated with the compound] results in increased expression of PPARG mRNA (PMID 21324916)
- PPARA protein inhibits the reaction [the compound results in increased abundance of Triglycerides] (PMID 21324916)
- PPARA protein promotes the reaction [the compound results in increased expression of UCP3 mRNA] (PMID 21324916)
- PPARA protein promotes the reaction [[the compound results in increased oxidation of Palmitic Acid] which results in increased abundance of Carbon Dioxide] (PMID 21324916)
- PPARA protein promotes the reaction [[the compound results in increased oxidation of Palmitic Acid] which results in increased abundance of Fatty Acids metabolite] (PMID 21324916)

Effects on cell and tissue processes:
- the compound results in increased regulation of gene expression, in Liver (PMID 40216583)
- PPARA gene mutant form affects the reaction [the compound results in increased regulation of gene expression], in Liver (PMID 40216583)

Compound: GW 7647 (MeSH C453899)
